# The Spiroplasma Cytoskeleton Underlying Motility (SCUM) Family (TC 9.B.460)

Transporter Classification Database family. Class 9: Incompletely Characterized Transport Systems; subclass 9.B: Putative transport proteins.

The Spiroplasma Cytoskeleton Underlying Motility (SCUM) Family

The Spiroplasma cell is a helical dynamic membranal tube (diameter approximately 0.2 microm). A flat cytoskeletal ribbon of parallel fibrils is attached to the inside of the cellular tube. Both tube and cytoskeleton are mutually coiled into a dynamic helix driven by differential length changes of the fibrils, which function as linear motors. The cytoskeletal ribbon follows the shortest (inner) helical line on the inner surface of the cellular tube. The structural unit of the contractile cytoskeleton is a approximately 50-Angstrom-wide filament comprised of pairs of the 59-kD fib gene product. The monomers are arranged in pairs with opposite polarities allowing for a approximately 100-Angstrom-long axial repeat. The functional unit of the contractile cytoskeletal ribbon is a fibril comprised of an aligned pair of filaments. Neighboring repeats form a tetrameric ring with a lateral repeat of approximately 100 Å. The axial length of the rings may shorten by approximately 40%, driving the changes in the fibril lengths and, consequently, helical dynamics. Local length changes result in helical symmetry breaking and nonreciprocating cell movements allowing for net directional displacement. Flexing allows for changes in swimming direction (Trachtenberg 2004).

Spiroplasma swims by switching the left- and right-handed helical cell body alternately from the cell front (Sasajima and Miyata 2021). The kinks generated by the helicity shift travel down along the cell axis and rotate the cell body posterior to the kink position like a screw, pushing the water backward and propelling the cell body forward. An internal structure, the "ribbon", mediates the mechanisms for cell helicity formation and swimming. The ribbon is composed of Spiroplasma-specific fibril protein and a bacterial actin, MreB. Sasajima and Miyata 2021 propose a model for helicity-switching swimming focusing on the ribbon, in which MreBs generate a force like a bimetallic strip based on ATP energy and switch the handedness of helical fibril filaments. Cooperative changes of these filaments cause helicity to shift down the cell axis. Interestingly, unlike other motility systems, the fibril protein and Spiroplasma MreBs can be traced back to their ancestors. The fibril protein has evolved from methylthioadenosine/S-adenosylhomocysteine (MTA/SAH) nucleosidase, which is essential for growth, and MreBs, which function as a scaffold for peptidoglycan synthesis in walled bacteria (Sasajima and Miyata 2021). The spiroplasma MreB protein is homologous t9 actin-like proteins in TC Family 9.B.157.